3-oxo-C86-cis-keto-mycolate-pks13 (cpd22068) in ModelSEED biochemistry

formula C86H165O3R, charge 0; SMILES *C(=O)C(CCCCCCCCCCCCCCCCCCCCCCCCCC)C(=O)CCCCCCCCCCCCCCCCCC1CC1CCCCCCCCCCCCCCCCC(=O)C(C)CCCCCCCCCCCCCCCCCC

Synonyms: a 3-oxo-C86-cis-keto-mycolate-[pks13]

MetaCyc 3-oxo-C86-cis-keto-mycolate-pks13

Formed in:
- 2-carboxyl-cerotoyl-pks13 + cis-keto-meroacyl-pks13-ks <=> CO2 + 3-oxo-C86-cis-keto-mycolate-pks13 (rxn26718, EC 2.1.1.-)
- H+ + RH + 2-carboxyl-cerotoyl-CoA + CPD1G-360 <=> CoA + CO2 + AMP + 3-oxo-C86-cis-keto-mycolate-pks13 (rxn46526)
Consumed in:
- 2 H+ + 3-oxo-C86-cis-keto-mycolate-pks13 <=> C86-cis-keto-mycolate-pks13 (rxn26568, EC 1.-.-.-)